ModelSEED biochemistry: compounds

[GlcNAc-(1->4)-Mur2Ac(oyl-L-Ala-g-D-Glu-A2pm-D-Ala-D-Ala)]n- diphosphoundecaprenol (cpd13401): formula C135H214N16O49P2, charge -6, mass 1918.0; synonyms [GlcNAc-(1->4)-Mur2Ac(oyl-L-Ala-g-D-Glu-A2pm-D-Ala-D-Ala)]n+1- diphosphoundecaprenol; [GlcNAc-(1->4)-Mur2Ac(oyl-L-Ala-g-D-Glu-A2pm-D-Ala-D-Ala)]n+1-diphosphoundecaprenol; [GlcNAc-(1->4)-Mur2Ac(oyl-L-Ala-g-D-Glu-A2pm-D-Ala-D-Ala)]n-diphosphoundecaprenol; KEGG C11827
Sugar 1-phosphate (cpd13402): KEGG C11828
Tunicamycin (cpd13403): formula C24H35N4O16R, charge 0, mass 718.0; SMILES *C(=O)N[C@H]1[C@H](O[C@H]2O[C@H](CO)[C@@H](O)[C@H](O)[C@H]2NC(C)=O)O[C@H](CC(O)[C@H]2O[C@@H](n3ccc(=O)[nH]c3=O)[C@H](O)[C@@H]2O)[C@H](O)[C@@H]1O; synonyms CPD-5242; N-[2-[3-acetylamino-4,5-dihydroxy-6-(hydroxymethyl) tetrahydropyran-2-yl]oxy-6-[2-[5-[(2,4-dioxo-1H-pyrimidin-1-yl)] -3,4-dihydroxy-tetrahydrofuran-2-yl]-2-hydroxy-ethyl]-4,5- dihydroxy-tetrahydropyran-3-yl]-5-methyl-hex-2-enamide; a mycospocidin; a tunicamycin; an N-[2-[3-acetylamino-4,5-dihydroxy-6-(hydroxymethyl) tetrahydropyran-2-yl]oxy-6-[2-[5-[(2,4-dioxo-1H-pyrimidin-1-yl)] -3,4-dihydroxy-tetrahydrofuran-2-yl]-2-hydroxy-ethyl]-4,5- dihydroxy-tetrahydropyran-3-yl]-5-methyl-hex-2-enamide; KEGG C12063; MetaCyc CPD-5242; reaction: Acyl-[acyl-carrier protein] + GlcNAc-tunicaminyl-uracil <=> H+ + ACP + Tunicamycin (rxn43759)
Polyvinyl acetate (cpd13408): formula C4H6O2R2, charge 0, mass 88.0; KEGG C12282
3,5,7,9,11,13,15,17-Octaoxo-octadecanoyl-[acp] (cpd13414): formula C18H19O9RS, charge 0, mass 412.0; SMILES *SC(=O)CC(=O)CC(=O)CC(=O)CC(=O)CC(=O)CC(=O)CC(=O)CC(C)=O; KEGG C12351
3,5,7,9,11,13,15,17-Octaoxo-nonadecanoyl-[acp] (cpd13415): formula C19H21O9RS, charge 0, mass 426.0; SMILES *SC(=O)CC(=O)CC(=O)CC(=O)CC(=O)CC(=O)CC(=O)CC(=O)CC(=O)CC; KEGG C12352
3,5,7,9,11,13,15,17-Octaoxo-eicosanoyl-[acp] (cpd13416): formula C20H23O9RS, charge 0, mass 440.0; SMILES *SC(=O)CC(=O)CC(=O)CC(=O)CC(=O)CC(=O)CC(=O)CC(=O)CC(=O)CCC; KEGG C12353
3,5,7,11,13,15-Heptaoxo-9-hydroxy-hexadecanoyl-[acp] (cpd13420): formula C16H19O8RS, charge 0, mass 372.0; SMILES *SC(=O)CC(=O)CC(=O)CC(=O)CC(O)CC(=O)CC(=O)CC(C)=O; KEGG C12357; reaction: NADH + H+ + 3,5,7,9,11,13,15-Heptaoxo-hexadecanoyl-[acp] <=> NAD + 3,5,7,11,13,15-Heptaoxo-9-hydroxy-hexadecanoyl-[acp] (rxn07128)
3,5,7,11,13,15-Heptaoxo-9-hydroxy-heptadecanoyl-[acp] (cpd13421): formula C17H21O8RS, charge 0, mass 386.0; SMILES *SC(=O)CC(=O)CC(=O)CC(=O)CC(O)CC(=O)CC(=O)CC(=O)CC; KEGG C12358; reaction: NADH + H+ + 3,5,7,9,11,13,15-Heptaoxo-heptadecanoyl-[acp] <=> NAD + 3,5,7,11,13,15-Heptaoxo-9-hydroxy-heptadecanoyl-[acp] (rxn07129)
3,5,7,11,13,15-Heptaoxo-9-hydroxy-octadecanoyl-[acp] (cpd13422): formula C18H23O8RS, charge 0, mass 400.0; SMILES *SC(=O)CC(=O)CC(=O)CC(=O)CC(O)CC(=O)CC(=O)CC(=O)CCC; KEGG C12359; reaction: NADH + H+ + 3,5,7,9,11,13,15-Heptaoxo-octadecanoyl-[acp] <=> NAD + 3,5,7,11,13,15-Heptaoxo-9-hydroxy-octadecanoyl-[acp] (rxn07130)
9-Hydroxy-3,5,7,11,13,15,17-octaoxo-octadecanoyl-[acp] (cpd13423): formula C18H21O9RS, charge 0, mass 414.0; SMILES *SC(=O)CC(=O)CC(=O)CC(=O)CC(O)CC(=O)CC(=O)CC(=O)CC(C)=O; KEGG C12360
9-Hydroxy-3,5,7,11,13,15,17-octaoxo-nonadecanoyl-[acp] (cpd13424): formula C19H23O9RS, charge 0, mass 428.0; SMILES *SC(=O)CC(=O)CC(=O)CC(=O)CC(O)CC(=O)CC(=O)CC(=O)CC(=O)CC; KEGG C12361
9-Hydroxy-3,5,7,11,13,15,17-octaoxo-eicosanoyl-[acp] (cpd13425): formula C20H25O9RS, charge 0, mass 442.0; SMILES *SC(=O)CC(=O)CC(=O)CC(=O)CC(O)CC(=O)CC(=O)CC(=O)CC(=O)CCC; KEGG C12362
9-Hydroxy-3,5,7,11,13,15,17,19-nonaoxo-eicosanoyl-[acp] (cpd13426): formula C20H23O10RS, charge 0, mass 456.0; SMILES *SC(=O)CC(=O)CC(=O)CC(=O)CC(O)CC(=O)CC(=O)CC(=O)CC(=O)CC(C)=O; KEGG C12363; reaction: NADH + H+ + 3,5,7,9,11,13,15,17,19-Nonaoxo-eicosanoyl-[acp] <=> NAD + 9-Hydroxy-3,5,7,11,13,15,17,19-nonaoxo-eicosanoyl-[acp] (rxn07136)
9-Hydroxy-3,5,7,11,13,15,17,19-nonaoxo-henicosanoyl-[acp] (cpd13427): formula C21H25O10RS, charge 0, mass 470.0; SMILES *SC(=O)CC(=O)CC(=O)CC(=O)CC(O)CC(=O)CC(=O)CC(=O)CC(=O)CC(=O)CC; KEGG C12364; reaction: NADH + H+ + 3,5,7,9,11,13,15,17,19-Nonaoxo-henicosanoyl-[acp] <=> NAD + 9-Hydroxy-3,5,7,11,13,15,17,19-nonaoxo-henicosanoyl-[acp] (rxn07137)
9-Hydroxy-3,5,7,11,13,15,17,19-nonaoxo-docosanoyl-[acp] (cpd13428): formula C22H27O10RS, charge 0, mass 484.0; SMILES *SC(=O)CC(=O)CC(=O)CC(=O)CC(O)CC(=O)CC(=O)CC(=O)CC(=O)CC(=O)CCC; KEGG C12365; reaction: NADH + H+ + 3,5,7,9,11,13,15,17,19-Nonaoxo-docosanoyl-[acp] <=> NAD + 9-Hydroxy-3,5,7,11,13,15,17,19-nonaoxo-docosanoyl-[acp] (rxn07138)
Paraformaldehyde (cpd13780): formula CH2OR2, charge 0, mass 30.0; KEGG C12942
Acetylkitasamycin (cpd13880): formula C41H65NO16R, charge 1, mass 827.0; SMILES *O[C@H]1[C@H](C)O[C@@H](O[C@H]2[C@H]([NH+](C)C)[C@@H](OC(C)=O)[C@H](O[C@H]3[C@@H](CC=O)C[C@@H](C)[C@@H](OC(C)=O)/C=C/C=C/C[C@@H](C)OC(=O)C[C@@H](OC(C)=O)[C@@H]3OC)O[C@@H]2C)C[C@@]1(C)O; KEGG C13074
Neomycin sulfate (cpd13883): synonyms Fradiomycin sulfate
Gadodiamide (cpd13904): formula C16H30GdN5O9, charge 2, mass 416.0; synonyms Gadodiamide hydrate; KEGG C13106
Lentinan (cpd13942): formula C42H70O35R2, charge 0, mass 1136.0; KEGG C13156
Dihydroergocristine mesylate (cpd13953): formula C36H45N5O8S, charge 0, mass 706.0; SMILES CC(C)[C@@]1(NC(=O)[C@@H]2C[C@@H]3c4cccc5[nH]cc(c45)C[C@H]3[NH+](C)C2)O[C@@]2(O)[C@@H]3CCCN3C(=O)[C@H](Cc3ccccc3)N2C1=O.CS(=O)(=O)[O-]; InChIKey SPXACGZWWVIDGR-SPZWACKZSA-N; KEGG C13168
Histoacryl (cpd14163): formula C8H11NO2, charge 0, mass 153.0; SMILES C=C(C#N)C(=O)OCCCC; InChIKey JJJFUHOGVZWXNQ-UHFFFAOYSA-N; synonyms Butyl 2-cyanoacrylate polymers; n-Butyl-2-cyanoacrylate; KEGG C13415
Zanapezil fumarate (cpd14170): formula C29H35N2O5, charge -1, mass 490.0; KEGG C13424
Kitasamycin tartrate (cpd14226): formula C39H62NO19R2, charge -1, mass 849.0; SMILES *O[C@@H]1CC(=O)O[C@H](C)C/C=C/C=C/[C@H](O)[C@H](C)C[C@H](CC=O)[C@H](O[C@@H]2O[C@H](C)[C@@H](O[C@H]3C[C@@](C)(O)[C@@H](O*)[C@H](C)O3)[C@H]([NH+](C)C)[C@H]2O)[C@H]1OC.O=C([O-])[C@H](O)[C@@H](O)C(=O)[O-]; KEGG C13500
Vitrum (cpd14242): formula C128H219N44O38R2, charge 3, mass 2980.0; SMILES *CC(NC(=O)C(CCC[NH+]=C(N)N)NC(=O)C(CC(C)C)NC(=O)C(CCCNC(N)=[NH2+])NC(=O)C(CO)NC(=O)C(CC(C)C)NC(=O)C(CCC(=O)[O-])NC(=O)C(CO)NC(=O)C(NC(=O)C(Cc1ccccc1)NC(=O)C(NC(=O)CNC(=O)C(CC(=O)[O-])NC(=O)C(CO)NC(=O)C([NH3+])Cc1ncc[nH]1)C(C)O)C(C)O)C(=O)NC(*)C(=O)NC(C)C(=O)NC(CCCNC(N)=[NH2+])C(=O)NC(CC(C)C)C(=O)NC(CCC(N)=O)C(=O)NC(CCCNC(N)=[NH2+])C(=O)NC(CC(C)C)C(=O)NC(CC(C)C)C(=O)NC(CCC(N)=O)C(=O)NCC(=O)NC(CC(C)C)C(=O)NC(C(N)=O)C(C)C; synonyms Secretin; KEGG C13523
Colistimethate sodium (cpd14262): formula C49H91N16Na5O27RS5, charge 3, mass 1493.0; SMILES *[NH2+]C(CCNCS(=O)(=O)[O-])C(=O)NC(C(=O)NC(CC[NH2+]CS(=O)(=O)[O-])C(=O)NC1CCNC(=O)C(C(C)O)NC(=O)C(CC[NH2+]CS(=O)(=O)[O-])NC(=O)C(CCNCS(=O)(=O)[O-])NC(=O)C(CC(C)C)NC(=O)C(CC(C)C)NC(=O)C(CCNCS(=O)(=O)[O-])NC1=O)C(C)O.[Na+].[Na+].[Na+].[Na+].[Na+]; synonyms Colistin sodium methanesulfonate; KEGG C13553
Amrinone lactate (cpd14295): formula C13H14N3O4, charge -1, mass 276.0; synonyms Inamrinone lactate; KEGG C13594
Milrinone lactate (cpd14296): formula C15H14N3O4, charge -1, mass 300.0; KEGG C13595
Glucagon hydrochloride (cpd14328): KEGG C13651
Dextran sulfate (cpd14338): formula C12H14O29R2S6, charge -6, mass 822.0; KEGG C13723
Polyvinyl sulfate (cpd14339): formula C2H3O4R2S, charge -1, mass 126.0; KEGG C13724
Pentosan sulfate (cpd14340): formula C5H6O10R2S2, charge -2, mass 294.0; KEGG C13726
Teicoplanin A2 (cpd14345): formula C78H77Cl2N9O32R, charge -1, mass 1723.0; SMILES *[NH2+][C@H]1[C@H](Oc2c3cc4cc2Oc2ccc(cc2Cl)[C@@H](O[C@@H]2O[C@H](CO)[C@@H](O)[C@H](O)[C@H]2NC(C)=O)[C@@H]2[N-]C(=O)[C@H](NC(=O)[C@@H]4NC(=O)[C@H]4NC(=O)[C@@H](Cc5ccc(c(Cl)c5)O3)NC(=O)[C@H](N)c3ccc(O)c(c3)Oc3cc(O)cc4c3)c3ccc(O)c(c3)-c3c(O[C@H]4O[C@H](CO)[C@@H](O)[C@H](O)[C@@H]4O)cc(O)cc3[C@@H](C(=O)[O-])NC2=O)O[C@H](CO)[C@@H](O)[C@@H]1O; synonyms Teichomycin A2; KEGG C13781
Hachimycin (cpd14346): formula C58H82N2O17R2, charge 0, mass 1079.0; SMILES *C1CC(=O)CC(=O)OC(C(C)CCC(O)CC(=O)c2ccc(N)cc2)C(C)C=CC=CC=CC=CC=CC=CC=CC(O[C@@H]2O[C@H](C)[C@@H](O)[C@H]([NH3+])[C@@H]2O)CC2OC(O)(CC(O)CC(O)CC(*)CC(O)C1)CC(O)C2C(=O)[O-]; synonyms Trichomycin; KEGG C13789
Bleomycin sulfate (cpd14379): formula C50H72N16O25RS3, charge -1, mass 1393.0
Ergoloid mesylates (cpd14447): formula C29H38N5O8RS, charge 0, mass 616.0; SMILES *[C@H]1C(=O)N2CCC[C@H]2[C@]2(O)O[C@](NC(=O)[C@@H]3C[C@@H]4c5cccc6[nH]cc(c56)C[C@H]4[NH+](C)C3)(C(C)C)C(=O)N12.CS(=O)(=O)[O-]; synonyms Dihydroergotoxine mesilate; Dihydroergotoxine mesylate; KEGG C14055
Kitasamycin (cpd14448): formula C35H58NO13R2, charge 1, mass 701.0; SMILES *O[C@@H]1CC(=O)O[C@H](C)C/C=C/C=C/[C@H](O)[C@H](C)C[C@H](CC=O)[C@H](O[C@@H]2O[C@H](C)[C@@H](O[C@H]3C[C@@](C)(O)[C@@H](O*)[C@H](C)O3)[C@H]([NH+](C)C)[C@H]2O)[C@H]1OC; synonyms Leucomycin; KEGG C14064
Pyrethrum (cpd14464): synonyms Pyrethrin; Pyrethrins; KEGG C14941
Nonylphenol (cpd14465): KEGG C14993; MetaCyc CPD-23191
Manzeb (cpd14466): synonyms Mancozeb; KEGG C15225
Maneb (cpd14467): formula C4H6MnN2R2S4, charge 0, mass 267.0; KEGG C15231
Zineb (cpd14468): formula C4H6N2S4Zn, charge 0, mass 277.0; SMILES S=C([S-])NCCN=C([S-])S.[Zn+2]; InChIKey AMHNZOICSMBGDH-UHFFFAOYSA-L; KEGG C15232
UDMA (cpd14469): formula C22H34N2O8R2, charge 0, mass 456.0; SMILES *C(C)(CCNC(=O)OCCOC(=O)C(=C)C)CC(*)(C)CNC(=O)OCCOC(=O)C(=C)C; synonyms Urethane dimethacrylate; KEGG C15448
BHA (cpd14470): synonyms Butylated hydroxyanisole; Butylhydroxyanisole; KEGG C15469
Toxaphene (cpd14471): synonyms Camphechlor; KEGG C15470
(2R)-Hydroxy-carboxylate (cpd14473): formula C2H3O3R, charge 0, mass 75.0; SMILES *C(=O)C(O)O; synonyms (R)-2-Hydroxycarboxylic acid; KEGG C15487; reaction: A + (2R)-Hydroxy-carboxylate <=> AH2 + 2-Oxo acid (rxn07188)
Steroid ester (cpd14476): KEGG C15506; reaction: NADPH + O2 + H+ + Ketosteroid <=> H2O + NADP + Steroid ester (rxn07202)
Steroid lactone (cpd14477): KEGG C15507; reaction: NADPH + O2 + H+ + Ketosteroid <=> H2O + NADP + Steroid lactone (rxn07203)
[Cytochrome c]-arginine (cpd14479): formula C7H14N5O2R2, charge 1, mass 202.0; SMILES *NC(=O)[C@H](CCC[NH+]=C(N)N)NC(*)=O; KEGG C15528; reaction: S-Adenosyl-L-methionine + [Cytochrome c]-arginine <=> S-Adenosyl-homocysteine + H+ + [Cytochrome c]-N(omega)-methylarginine (rxn07215)
[Cytochrome c]-N(omega)-methylarginine (cpd14480): formula C8H16N5O2R2, charge 1, mass 216.0; SMILES *NC(=O)[C@H](CCC[NH+]=C(N)NC)NC(*)=O; KEGG C15529; reaction: S-Adenosyl-L-methionine + [Cytochrome c]-arginine <=> S-Adenosyl-homocysteine + H+ + [Cytochrome c]-N(omega)-methylarginine (rxn07215)
2-Arylethylamine (cpd14481): formula C2H7NR, charge 1, mass 45.0; SMILES *CC[NH3+]; KEGG C15534; ChEBI 77827; reaction: Acetyl-CoA + 2-Arylethylamine <=> CoA + H+ + N-Acetyl-2-arylethylamine (rxn06476)
N-Acetyl-2-arylethylamine (cpd14482): formula C4H8NOR, charge 0, mass 87.0; SMILES *CCNC(C)=O; synonyms N-acetyl-2-arylethylamines; KEGG C15535; ChEBI 55469; reaction: Acetyl-CoA + 2-Arylethylamine <=> CoA + H+ + N-Acetyl-2-arylethylamine (rxn06476)
6-(alpha-D-Mannosyl)-beta-D-mannosyl-R (cpd14485): formula C12H21O11R, charge 0, mass 342.0; SMILES *O[C@@H]1O[C@H](CO[C@H]2O[C@H](CO)[C@@H](O)[C@H](O)[C@@H]2O)[C@@H](O)[C@H](O)[C@@H]1O; KEGG C15543; reaction: UDP-N-acetylglucosamine + 6-(alpha-D-Mannosyl)-beta-D-mannosyl-R <=> UDP + H+ + 6-(2-[N-Acetyl-beta-D-glucosaminyl]-alpha-D-mannosyl)-beta-D- mannosyl-R (rxn07222)
4-(N-Acetyl-beta-D-glucosaminyl)-beta-D-mannosyl-R (cpd14486): formula C14H24NO11R, charge 0, mass 383.0; SMILES *O[C@@H]1O[C@H](CO)[C@@H](O[C@@H]2O[C@H](CO)[C@@H](O)[C@H](O)[C@H]2NC(C)=O)[C@H](O)[C@@H]1O; KEGG C15544; reaction: UDP-N-acetylglucosamine + beta-D-Mannosyl-R <=> UDP + H+ + 4-(N-Acetyl-beta-D-glucosaminyl)-beta-D-mannosyl-R (rxn07223)